Organism: Homo sapiens
Source: HGNC, functional category of intercellular communication
Parent category: receptor

Members (7):
TAAR1, TAAR2, TAAR3P, TAAR5, TAAR6, TAAR8, TAAR9

Category: trace amin